Possible Homo sapiens genes, matched automatically to the figure's text: CRH, BDNF, RHOA, RAC1, MTOR

Caption: The synthesis of BDNF and potential downstream involved in the effects of botanicals and active components on depression. In brain, botanicals and active components promote BDNF synthesis through cAMP-PKA-CREB signaling pathway. The downstream of BDNF/TrkB pathway include PI3 K/AKT/mTOR-regulated synaptic plasticity, ERK/AKT-regulated neuronal apoptosis, NF-κB-regulated inflammation and Rac1/RhoA-regulated dendritic spine genesis
Paper: Botanicals as modulators of depression and mechanisms involved. Zhengrong Zhang, et al. Chin Med. 2019;14:24. PMC6628492, F4
Pathway figure: Synthesis of BDNF and potential downstream involved in the effects of botanicals and active components on depression
